# MISCELLANEOUS_MEMBRANE_PROTEIN_FAMILIES_BLUE_COPPER_BINDING_PROTEIN_FAMILY

Organism: Arabidopsis thaliana
Source: PlantGSEA

Miscellaneous Membrane Protein Families ,Blue copper binding protein family

Genes (22):
AT2G31050, ENODL7, ENODL5, ENODL17, AT3G27200, AT5G26330, ENODL4, ENODL6, ENODL9, AT3G60270, UCC1, ENODL14, AT2G26720, ENODL11, AT1G22480, UCC3, ENODL2, ENODL15, BCB, ENODL16, ENODL1, ENODL12

Collection: other
